Category: PI3K-Akt signaling pathway; NF-kappa B signaling pathway
Organism: Homo sapiens
Source: CPAD, pathway category

Members (17):
1. AURKA, AURKB, CCN1, CXCL8, DDX10, FAM168A, HGF, ID1, IL7, IL7R, KISS1, MT1X, PRKDC, RRM2, SPHK1, STC1, VCP